Organism: Homo sapiens

Regulation collected from pathway and interaction resources:
MYC (Myc proto-oncogene protein) activates [this gene product] [SPIKE; PMID 17093053]
MYC (Myc proto-oncogene protein) induces transcription of [this gene product] [HTRI, HTRIdb, DoRothEA confidence D; PMID 12695333]
Binding partners, no direction known: UBE2O [HINT, IntAct; PMID 33961781, 35915257]

Intercellular roles and location: intracellular, transmembrane

Target: IFRD2
Identifier: Q12894
Protein name: Interferon-related developmental regulator 2